A tailoring enzyme of natural product biosynthesis.

Organism: Hypoxylon pulicicidum
Cluster: nodulisporic acid F (MIBiG BGC0001706)
Cofactors: FAD

Reaction 1: oxidation. Single epoxidation
  CC(C)=CCCC(C)=CCC/C(C)=C/CC/C(C)=C/c1c[nH]c2ccccc12 => CC(C)=CCCC1(C)OC1CCC(C)=CCCC(C)=Cc1c[nH]c2ccccc12 (Epoxidation of 3-geranylgeranylindole substrate in nodulisporic acid pathway.) [intermediate]
  reaction SMARTS: [#6:1](-[#6:2]-[#6:3]-[#6:4](=[#6:13]-[#6:12]1:[#6:16]2:[#6:17]:[#6:18]:[#6:19]:[#6:20]:[#6:15]:2:[#7:14]:[#6:11]:1)-[#6:5])=[#6:6](-[#6:28])-[#6:7]-[#6:8]-[#6:9]=[#6:10](-[#6:27])-[#6:21]-[#6:22]-[#6:23]=[#6:24](-[#6:26])-[#6:25]>>[#6:1](-[#6:2]-[#6:3]-[#6:4](=[#6:13]-[#6:12]1:[#6:16]2:[#6:17]:[#6:18]:[#6:19]:[#6:20]:[#6:15]:2:[#7:14]:[#6:11]:1)-[#6:5])=[#6:6](-[#6:28])-[#6:7]-[#6:8]-[#6:9]1-[#8]-[#6:10]-1(-[#6:27])-[#6:21]-[#6:22]-[#6:23]=[#6:24](-[#6:26])-[#6:25]
  evidence: Heterologous expression; doi:10.1021/jacs.7b10909

References: doi:10.1021/jacs.7b10909

The enzyme is NodM, FAD-dependent monooxygenase (MITE MITE0000199; uniprot A0A2I6PIZ2, genpept AUM60051.1).